Reactions of EC class 5.4.3 outside named pathways (BKMS-react)

- glutamate 2,3-aminomutase (EC 5.4.3.9): L-glutamate = 3-aminopentanedioate
   note: natural substrates
   ids: MetaCyc RXN-13569; BRENDA BR50211
-  (EC 5.4.3); lysine 2,3-aminomutase (EC 5.4.3.2): L-Lys = (3R)-3,6-diaminohexanoic acid
   note: natural substrates
   ids: MetaCyc RXN0-5192; BRENDA BS392392
- tyrosine 2,3-aminomutase (EC 5.4.3.6): L-Tyrosine <=> (S)-beta-Tyrosine
   note: natural substrates
   ids: BRENDA BS417202
-  (EC 5.4.3): Azatyrosine <=> (R)-2-Aza-beta-tyrosine
   note: natural substrates
   ids: 
- glutamate 2,3-aminomutase (EC 5.4.3.9): beta-glutamate = 3-aminopentanedioate
   note: natural substrates
   ids: BRENDA BS419367
- lysine 5,6-aminomutase (EC 5.4.3.3): L-lysine = 2,5-diaminohexanoate
   note: natural substrates
   ids: BRENDA BS368772
- phenylalanine aminomutase (L-beta-phenylalanine forming) (EC 5.4.3.10): D-alpha-phenylalanine = L-beta-phenylalanine
   note: natural substrates
   ids: BRENDA BS444293
- tyrosine 2,3-aminomutase (EC 5.4.3.6): L-tyrosine = (R)-beta-tyrosine
   note: natural substrates
   ids: BRENDA BS407262
- phenylalanine aminomutase (D-beta-phenylalanine forming) (EC 5.4.3.11): D-alpha-phenylalanine = D-beta-phenylalanine
   note: natural substrates
   ids: BRENDA BS444292